Reaction: 2 H+ + O2 + 2 Ferrocytochrome b5 + Stearoyl-CoA <-> H2O + Oleoyl-CoA + 2 Ferricytochrome b5 (SABIO-RK)
Pathways: Biosynthesis of unsaturated fatty acids; Fatty acid metabolism
KEGG Reaction: R02222